Pathway: adenosylcobalamin biosynthesis
Organism: Herpetosiphon aurantiacus (strain ATCC 23779 / DSM 785 / 114-95)

Class: Cofactor biosynthesis

Member: Cobyric acid synthase, gene cobQ (Haur_1051), UniProt A9AZZ2
  Function: Catalyzes amidations at positions B, D, E, and G on adenosylcobyrinic A,C-diamide. NH(2) groups are provided by glutamine, and one molecule of ATP is hydrogenolyzed for each amidation.
  Evidence for the pathway: by sequence model

Sub-pathway: adenosylcobalamin from cob(II)yrinate a,c-diamide
Step 7 of 7: Adenosylcobinamide-GDP ribazoletransferase, gene cobS (Haur_4390), UniProt A9AYY2, EC 2.7.8.26
  alpha-ribazole + adenosylcob(III)inamide-GDP = adenosylcob(III)alamin + GMP + H(+) [RHEA:16049]
  alpha-ribazole 5'-phosphate + adenosylcob(III)inamide-GDP = adenosylcob(III)alamin 5'-phosphate + GMP + H(+) [RHEA:23560]
  Cofactors: Mg(2+)
  Location: Cell membrane; Multi-pass membrane protein
  Function: Joins adenosylcobinamide-GDP and alpha-ribazole to generate adenosylcobalamin (Ado-cobalamin). Also synthesizes adenosylcobalamin 5'-phosphate from adenosylcobinamide-GDP and alpha-ribazole 5'-phosphate.
  Evidence for the pathway: by sequence model
